Janus face of cyclophosphamide
The Janus face of cyclophosphamide. Giovanna Ziccheddu, et al. Oncoimmunology. 2013 Sep 1;2(9):e25789. PMC3825725, F1

Figure 1. Sterile inflammatory response induced by cyclophosphamide. The administration of cyclophosphamide results in the death of highly proliferating cells (including lymphocytes and monocytes) along with the activation of the p53 signaling pathway and type I interferon (IFN)-regulated genes, favoring the elicitation of the innate immune responses. Dead cells indeed emit danger-associated molecular patterns (DAMPs) that can be recognized by pattern recognition receptors on antigen presenting cells, such monocytes and dendritic cells (DCs). These DAMPs generally stimulate the phagocytosis of apoptotic corpses, exacerbate antigen presentation and promote the secretion of pro-inflammatory cytokines, leading to the homeostatic proliferation and activation of T cells.

Automatic matches of the figure's words to Homo sapiens gene names (unchecked): TYK2, STAT2, DDB2, SESN2, IFITM2, UNC93B1, CCND3, BAX, CXCL10, BID, CDKN1A, IRF5, UBE2L6, OAS1, IRF7, CD69, MARCO
